# Nebivolol Action Pathway (SMP0000366, PW000387)

Organism: Homo sapiens
Category: Metabolite Pathway / Drug Action

## Description
Nebivolol (also known as Bystolic or Nebivololum) is a β1-receptor blocker (selective β1-receptor antagonist) that can bind and inhibit Beta-1 adrenergic receptor in muscule and heart. Nebivolol competes with epinephrine or other beta-1 adrenergic receptor activator to bind on the receptor, which can reduce the heart rate and blood pressure that could caused by biniding of epinephrine on receptor. Nebivolol can also prevent release of renin (a hormone from kidneys), which can result in reduced level of constriction of blood vessels.

## Steps
1. Transport: 3 Sodium [Extracellular Space] + Calcium [Cytosol] => Calcium [Extracellular Space] + 3 Sodium [Cytosol]; transporter: Sodium/calcium exchanger 1 (SLC8A1)
2. Transport: Potassium [Cytosol] => Potassium [Extracellular Space]; transporter: Potassium channel subfamily K member 1 (KCNK1), ATP-sensitive inward rectifier potassium channel (IKATP) (KCNJ8, ABCC8, KCNJ11, ABCC9), Voltage-gated rapid delayed rectifying potassium channel (IKr) (KCNE2, KCNH2, ALG10B), Inward rectifier potassium channel (IK1) (KCNJ2, KCNJ4), Voltage-gated slow delayed rectifying potassium channel (IK5) (KCNQ1, KCNE1), Voltage-gated ultra rapid delayed rectifying potassium channel (DLG1, KCNA5), Voltage-gated rapidly activating transient outward delayed rectifying potassium channel (IKto) (KCNIP2, KCND3), Acetylcholine-activated potassium channel (IKACh) (KCNJ5, KCNJ3)
3. Transport: Sodium [Extracellular Space] + Potassium [Cytosol] => Sodium [Cytosol] + Potassium [Extracellular Space]; transporter: Potassium/sodium hyperpolarization-activated cyclic nucleotide-gated channel 4 (HCN4)
4. Transport: 3 Sodium [Cytosol] + 2 Potassium [Extracellular Space] => 3 Sodium [Extracellular Space] + 2 Potassium [Cytosol]; transporter: Sodium/potassium ATPase (ATP1B2, ATP1A1, ATP1B1, FXYD2, ATP1A4, ATP1A2, ATP1B3, ATP1A3)
5. Transport: Sodium [Extracellular Space] => Sodium [Cytosol]; transporter: Voltage-gated sodium channel (INa) (SCN5A, SNTB1, SNTB2, SNTA1)
6. Transport: Calcium [Extracellular Space] => Calcium [Cytosol]; transporter: Voltage-gated T-type calcium channel (ICaT) (CACNA1G, CACNA1H), Voltage-depenent L-type calcium channel (CACNA2D2, CACNB1, CACNA1C)
7. Transport: Calcium [Cytosol] => Calcium [sarcoplasmic reticulum]; transporter: Ryanodine receptor 2 (RYR2)
8. Adenosine triphosphate [Cardiomyocyte, Cytosol] + Water [Cardiomyocyte, Cytosol] + Calcium [Cardiomyocyte, Cytosol] => Adenosine diphosphate [Cardiomyocyte, Cytosol] + Phosphate [Cardiomyocyte, Cytosol] + Calcium [Cardiomyocyte, sarcoplasmic reticulum]; catalysed by Sarcoplasmic/endoplasmic reticulum calcium ATPase 2 (ATP2A2) in sarcoplasmic reticulum; EC 3.6.3.8
9. Troponin + Calcium => Calcium_Troponin; in Cytoplasm

## Regulation
Activation (+): cAMP-dependent protein kinase catalytic subunit alpha (PRKACA) [Cytosol]; cAMP-dependent protein kinase type I-alpha regulatory subunit (PRKAR1A) [Cytosol]; G-protein signalling cascade; Beta-1 adrenergic receptor (ADRB1) [Cell Membrane]
Activation (+): cAMP-dependent protein kinase catalytic subunit alpha (PRKACA) [Cytosol]; cAMP-dependent protein kinase catalytic subunit alpha activates Voltage-depenent L-type calcium channel; Voltage-depenent L-type calcium channel (CACNA2D2, CACNA1C, CACNB1) [Cell Membrane]
Activation (+): cAMP-dependent protein kinase catalytic subunit alpha (PRKACA) [Cytosol]; cAMP-dependent protein kinase catalytic subunit alpha activates Ryanodine receptor 2; Ryanodine receptor 2 (RYR2) [sarcoplasmic reticulum]
Activation (+): Calcium [Cytosol]; Calcium activates Ryanodine receptor 2; Ryanodine receptor 2 (RYR2) [sarcoplasmic reticulum]
Inhibition (-): Nebivolol inhibition of Beta-1 adrenergic receptor; Nebivolol; Beta-1 adrenergic receptor (ADRB1)
Activation (+): G-protein signalling cascade; Muscarinic acetylcholine receptor M2 (CHRM2) [Cell Membrane]; Acetylcholine-activated potassium channel (IKACh) (KCNJ5, KCNJ3)
Inhibition (-): Cardiac phospholamban inhibits Sarcoplasmic/endoplasmic reticulum calcium ATPase 2; Sarcoplasmic/endoplasmic reticulum calcium ATPase 2 (ATP2A2); Cardiac phospholamban (PLN) [sarcoplasmic reticulum]
[Calcium:Troponin] activates (+) Tropomyosin (TPM1, TPM2)

## Linked pathways
Muscle Contraction via Tropomyosin; Nebivolol inhibition of Beta-1 adrenergic receptor; G-protein signalling cascade; Cardiac phospholamban inhibits Sarcoplasmic/endoplasmic reticulum calcium ATPase 2; cAMP-dependent protein kinase catalytic subunit alpha activates Voltage-depenent L-type calcium channel; cAMP-dependent protein kinase catalytic subunit alpha activates Ryanodine receptor 2; Calcium activates Ryanodine receptor 2

## Proteins
Sodium/potassium-transporting ATPase subunit alpha-3 (ATP1A3, P13637); Ryanodine receptor 2 (RYR2, Q92736); ATP-binding cassette sub-family C member 8 (ABCC8, Q09428); Sodium channel protein type 5 subunit alpha (SCN5A, Q14524); ATPase, (Na+)/K+ transporting, beta 4 polypeptide (B7ZKV8); Sodium/potassium-transporting ATPase subunit gamma (FXYD2, P54710); Beta-1-syntrophin (SNTB1, Q13884); Troponin; ATP-binding cassette sub-family C member 9 (ABCC9, O60706); Sodium/potassium-transporting ATPase subunit beta-3 (ATP1B3, P54709); Potassium voltage-gated channel subfamily A member 5 (KCNA5, P22460); Disks large homolog 1 (DLG1, Q12959); Sarcoplasmic/endoplasmic reticulum calcium ATPase 2 (ATP2A2, P16615); Sodium/calcium exchanger 1 (SLC8A1, P32418); Inward rectifier potassium channel 2 (KCNJ2, P63252); Muscarinic acetylcholine receptor M2 (CHRM2, P08172); cAMP-dependent protein kinase catalytic subunit alpha (PRKACA, P17612); Sodium/potassium-transporting ATPase subunit beta-1 (ATP1B1, P05026); Sodium/potassium-transporting ATPase subunit beta-2 (ATP1B2, P14415); Voltage-dependent L-type calcium channel subunit alpha-1C (CACNA1C, Q13936); Potassium voltage-gated channel subfamily H member 2 (KCNH2, Q12809); Beta-2-syntrophin (SNTB2, Q13425); Alpha-1-syntrophin (SNTA1, Q13424); Potassium voltage-gated channel subfamily KQT member 1 (KCNQ1, P51787); Sodium/potassium-transporting ATPase subunit alpha-4 (ATP1A4, Q13733); Cardiac phospholamban (PLN, P26678); Potassium/sodium hyperpolarization-activated cyclic nucleotide-gated channel 4 (HCN4, Q9Y3Q4); Sodium/potassium-transporting ATPase subunit alpha-1 (ATP1A1, P05023); Voltage-dependent calcium channel subunit alpha-2/delta-2 (CACNA2D2, Q9NY47); Voltage-dependent T-type calcium channel subunit alpha-1G (CACNA1G, O43497); ATP-sensitive inward rectifier potassium channel 11 (KCNJ11, Q14654); Voltage-dependent T-type calcium channel subunit alpha-1H (CACNA1H, O95180); Voltage-dependent L-type calcium channel subunit beta-1 (CACNB1, Q02641); Beta-1 adrenergic receptor (ADRB1, P08588); cAMP-dependent protein kinase type I-alpha regulatory subunit (PRKAR1A, P10644); Potassium voltage-gated channel subfamily E member 1 (KCNE1, P15382); Kv channel-interacting protein 2 (KCNIP2, Q9NS61); Potassium voltage-gated channel subfamily E member 2 (KCNE2, Q9Y6J6); G protein-activated inward rectifier potassium channel 1 (KCNJ3, P48549); G protein-activated inward rectifier potassium channel 4 (KCNJ5, P48544); Inward rectifier potassium channel 4 (KCNJ4, P48050); Potassium voltage-gated channel subfamily D member 3 (KCND3, Q9UK17); Potassium channel subfamily K member 1 (KCNK1, O00180); Sodium/potassium-transporting ATPase subunit alpha-2 (ATP1A2, P50993); ATP-sensitive inward rectifier potassium channel 8 (KCNJ8, Q15842); Putative Dol-P-Glc:Glc(2)Man(9)GlcNAc(2)-PP-Dol alpha-1,2-glucosyltransferase (ALG10B, Q5I7T1); Tropomyosin beta chain (TPM2, P07951); Tropomyosin alpha-1 chain (TPM1, P09493)

## Metabolites
Adenosine diphosphate; Adenosine triphosphate; Calcium; Nebivolol; Phosphate; Potassium; Sodium; Water

## References
PMID 18786089, PMID 2825170, PMID 10477438, PMID 15164054, PMID 2430951, PMID 7536695, PMID 14702039, PMID 12953268, PMID 12539047, PMID 15174025